Pathway figure: Schematic illustrating the protective mechanism of PrPC on 5-FU in drug resistant cancer cells
Paper: Cellular Prion Protein Enhances Drug Resistance of Colorectal Cancer Cells via Regulation of a Survival Signal Pathway. Jun Hee Lee, et al. Biomol Ther (Seoul). 2018 May;26(3):313-321. PMC5933899, F7

Caption: Schematic illustrating the protective mechanism of PrPC on 5-FU in drug resistant cancer cells. In 5-FU resistant cancer cells, the expression level of PrPC is increased. In the presence of 5-FU, PrPC promotes cell survival, proliferation, and apoptosis via activation of the PI3K-Akt signaling pathway, suppression of cell cycle-associated protein inhibition, and blockage of stress- and apoptosis-mediated protein activation.
